FEM1A-Elongin C-Elongin B E3 ubiquitin ligase complex
Organism: Homo sapiens
Complex Portal accession: CPX-2217
Also called: CRL2(FEM1A) complex; CBC(FEM1A) complex

E3 ubiquitin ligase complex which targets degradation signals (degrons) within the C-termini of substrate proteins in a pathway termed destruction via C-end degrons (DesCEND). The C-degron is generally a motif of fewer than ten residues C-degrons ending with -K/R-X1-2-R (X denotes any residue) and can be present in full-length proteins, truncated proteins or proteolytically cleaved forms.Targets include the C-degrons of nucleotide exchange factor SIL1 (Q9H173) and olfactory receptor 51B2 (Q9Y5P1).

Properties: The cullin protein (CUL2) acts as an assembly factor that provides a scaffold for assembly of a RING box-domain protein (RBX1), the adaptor subunits (ELOB and ELOC) and a substrate receptor (FEM1A) which in turn recognize specific substrate proteins for ubiquitination.

Gene Ontology: Cul2-RING ubiquitin ligase complex (GO:0031462); ubiquitin protein ligase activity (GO:0061630); ubiquitin-dependent protein catabolic process via the C-end degron rule pathway (GO:0140627)

Components:
1. RBX1 (E3 ubiquitin-protein ligase RBX1, UniProt P62877)
2. CUL2 (Cullin-2, UniProt Q13617)
3. ELOC (Elongin-C, UniProt Q15369)
4. ELOB (Elongin-B, UniProt Q15370)
5. FEM1A (Protein fem-1 homolog A, UniProt Q9BSK4)

EC: 2.3.2.27
Reactome: R-HSA-8863158
Evidence: biological system reconstruction evidence based on inference from background scientific knowledge used in manual assertion (ECO:0005547)
References: PMID 27222660, PMID 33398168, PMID 22649776